Pathway figure: Proposed signalling pathway activated by metformin analogues
Paper: Mitochondria-targeted metformins: anti-tumour and redox signalling mechanisms. Balaraman Kalyanaraman, et al. Interface Focus. 2017 Apr 6;7(2):20160109. PMC5311906, F6
Text mining of the figure suggests these Homo sapiens genes: PRKAB2, PRKAA1, PRKAA2, PRKAG1, PRKAG2, PRKAB1, PRKAG3, MFAP1

Caption: Proposed signalling pathway activated by metformin analogues. Adapted from []. (Online version in colour.)
